Glycan: Blood group substance H (II)
KEGG glycan G00254
Also called: Blood group H type 2; (Gal)1 (GlcNAc)1 (LFuc)1

[Properties]
* Mass: 529.5
* Composition: (Gal)1 (GlcNAc)1 (LFuc)1

[Classification]
* Blood groups and carbohydrate antigens [br08110.html] > ABO blood group
* Glycan epitopes [br08111.html]

[References]
* Katayama T et al. Molecular cloning and characterization of Bifidobacterium bifidum 1,2-alpha-L-fucosidase (AfcA), a novel inverting glycosidase (glycoside hydrolase family 95). J Bacteriol 186:4885-93 (2004) PMID:15262925
